SLC25A6: innate immunity interactions
Curated in InnateDB. Organism: Homo sapiens.

- ADRB2 physically associates with SLC25A6 (physical association). coimmunoprecipitation, epithelial cell, embryonic kidney cell line, PMID 23798571
- Aicda physically associates with SLC25A6 (physical association). coimmunoprecipitation, epithelial cell, cervical cancer cell line, PMID 15634916